SPTBN5: pathway-derived functional interactions
Reactome functional interaction network. Organism: Homo sapiens.

- SPTBN5 acts on [catalysis] HRAS, KRAS, NRAS.
- SPTBN5 is acted on by [catalysis, same complex, shared input] PTK2, PTPRA.
- SPTBN5 is acted on by [catalysis] SRC.
- SPTBN5 is functionally linked, without direction, to [same complex, shared input] ACTR10, ACTR1A, ANK1, ANK2, ANK3, ARCN1, ARF4, ARFGAP1, ARFGAP2, ARFGAP3, BET1, BET1L, CAPZA1, CAPZA2, CAPZA3, CAPZB, CD55, CD59, COG1, COG2, COG3, COG4, COG5, COG6, COG7, COG8, COPA, COPB1, COPB2, COPE, COPG1, COPG2, COPZ1, COPZ2, DCTN1, DCTN2, DCTN3, DCTN4, DCTN5, DCTN6, DYNC1H1, DYNC1I1, DYNC1I2, DYNC1LI1, DYNC1LI2, DYNLL1, DYNLL2, FOLR1, FYN, GBF1, GOLGA2, GOLGB1, GORASP1, GOSR1, GOSR2, GRB2, INS, KCNQ2, KCNQ3, KDELR1, L1CAM, NCAM1, RAB1B, SCN1B, SCN5A, SOS1, STX5, TMED10, TMED2, TMED3, TMED7, TMED9, TMEM115, USO1, YKT6.
- SPTBN5 is functionally linked, without direction, to [same complex] NFASC, NRCAM, SPTA1, SPTAN1.